Relations of Homo sapiens LINC02701 in Comparative Toxicogenomics Database, through Pathway Commons

LINC02701 is affected by aristolochic acid A [PMID 33212167].